The activation of the NLRP3 inflammasome through the RIP1-RIP3 signaling pathway
The Pathogenesis of Necroptosis-Dependent Signaling Pathway in Cerebral Ischemic Disease. Yang Xu, et al. Behav Neurol. 2018;2018:6814393. PMC6081565, Figure 2

The activation of the NLRP3 inflammasome through the RIP1-RIP3 signaling pathway. The activation of RIP1-RIP3 damages the mitochondria by activating the DRP1. This results in excessive production of ROS and subsequent trigger activation of the NLRP3 inflammasome. RIP3 also destructs lysosomal membrane stability, leading to hydrolase release (such as cathepsin-B) and activation of NLRP3-mediated inflammatory factors.

Candidate Homo sapiens genes, from OCR of the figure and alias matching: RIPK3, KRR1, NLRP3
